Chaperones
Homo sapiens, MitoCarta3.0 (Rath et al. 2021, PMID:33174596)

Parent terms: is a Protein homeostasis

Members (16):
- DNAJA3 (DnaJ heat shock protein family (Hsp40) member A3): (matrix)
- DNLZ (DNL-type zinc finger): (matrix)
- FKBP10 (FKBP prolyl isomerase 10): (intermembrane space)
- HSPD1 (heat shock protein family D (Hsp60) member 1): (matrix)
- HSPE1 (heat shock protein family E (Hsp10) member 1): (matrix)
- MAIP1 (matrix AAA peptidase interacting protein 1): (matrix)
- NRDC (nardilysin convertase): (matrix)
- PHB1 (prohibitin 1): (inner membrane)
- PHB2 (prohibitin 2): (inner membrane)
- TIMM10 (translocase of inner mitochondrial membrane 10): (inner membrane)
- TIMM10B (translocase of inner mitochondrial membrane 10B): (inner membrane)
- TIMM13 (translocase of inner mitochondrial membrane 13): (inner membrane)
- TIMM8A (translocase of inner mitochondrial membrane 8A): (inner membrane)
- TIMM8B (translocase of inner mitochondrial membrane 8 homolog B): (inner membrane)
- TIMM9 (translocase of inner mitochondrial membrane 9): (inner membrane)
- TRAP1 (TNF receptor associated protein 1): (matrix)
